Kinase or kinase group: PAK group
Species: Homo sapiens
Database: Phospho.ELM

Substrates and sites (4):
- NF2 (NF2, moesin-ezrin-radixin like (MERLIN) tumor suppressor): S518 DFKDTDMKRLSMEIEKEKVEY; PMID 11719502
- RAF1 (Raf-1 proto-oncogene, serine/threonine kinase): S338 NKIRPRGQRDSSYYWEIEASE; PMID 11376654, 9823899
- SYN1 (synapsin I): S605 PGPAGPTRQASQAGPVPRTGP; PMID 12237306
- VIM (vimentin): S26 GGPGTASRPSSSRSYVTTSTR; S39 SYVTTSTRTYSLGSALRPSTS; S51 GSALRPSTSRSLYASSPGGVY; S56 PSTSRSLYASSPGGVYATRSS; S66 SPGGVYATRSSAVRLRSSVPG; S73 TRSSAVRLRSSVPGVRLLQDS; PMID 11895474, 16997882, 16990256
